Regulator: hsa-miR-122-5p
Type: microRNA
Organism: Homo sapiens
Identifier: URS00003380CC_9606

Targets:
hsa-miR-122-5p (microRNA) represses the expression of EGFR by post transcriptional regulation. PMID 28641303
hsa-miR-122-5p (microRNA) represses the expression of MET by post transcriptional regulation. PMID 25965999